MTARC1
Organism: Homo sapiens
Identifier: Q5VT66
Protein name: Mitochondrial amidoxime-reducing component 1

Regulation collected from pathway and interaction resources:
- AR (Androgen receptor) regulates transcription of MTARC1 [HTRIdb; PMID 20610535]

Intercellular roles and location: intracellular, transmembrane, transmembrane predicted